Pathway figure: Diagram representing the pigment biogenesis pathway in retinal pigment epithelium (RPE) cells
Paper: Molecular insights into foveal hypoplasia: development, genetics, mechanisms, and models. Kevin Gregory-Evans, et al. Mol Vis. 2025;31(NA). PMC13002346, F4
Automatic matches of the figure's words to Homo sapiens gene names (unchecked): RPE, PAX6, MITF, GPR143, TYRP1, DCT

Caption: A diagram representing the pigment biogenesis pathway in retinal pigment epithelium (RPE) cells. Mutations in genes that cause foveal hypoplasia are in denoted in red font. The nuclear MITF/PAX6 transcription factors directly regulate the downstream expression of TYR, TYRP1, DCT, and GPR143 genes. The red arrows show which part of the melanin pathway are affected by gene mutations in the melanosome. Some L-DOPA is secreted from the RPE cell and binds to the GPR143 receptor in the RPE membrane, resulting in pigment epithelial-derived factor (PEDF) secretion into the interphotoreceptor matrix. The GPR143 receptor is localized to both the RPE and melanosome membranes. PEDF binds to receptors on ganglion and photoreceptor cells in the retina, eliciting several neurodevelopmental processes including ganglion cell protection, photoreceptor neurogenesis, opsin synthesis and antiangiogenesis pathways
